yafV
Escherichia coli K-12 MG1655, RegulonDB 14.5

Location: 239419-240189, reverse strand
Promoter sequences: the transcription start is the capital letter

Genes in order:
1. yafV (b0219): 2-oxoglutaramate amidase

Transcription units:
- yafV, from promoter yafVp, start -27 from yafV, sequence atttgttatcaatttattctgcgctaaggcaactgcctgataaggtgttaaagttataaaAcccttcgcataaaggagttg. Weak evidence.
